Curated chemical-gene interactions, Comparative Toxicogenomics Database (part 15 of 21)
Organism: Mus musculus

- [the compound affects amino-acid betaine metabolic process] which results in decreased abundance of Betaine, in Liver (PMID 31778932)
- the compound affects amino acid biosynthetic process, in Liver (PMID 31778932)
- [the compound affects amino acid biosynthetic process] which results in decreased abundance of Anserine, in Liver (PMID 31778932)
- [the compound affects amino acid biosynthetic process] which results in decreased abundance of Glutamic Acid, in Liver (PMID 31778932)
- [the compound affects amino acid biosynthetic process] which results in decreased abundance of Glutamine, in Liver (PMID 31778932)
- [the compound affects amino acid biosynthetic process] which results in decreased abundance of Histidine, in Liver (PMID 31778932)
- [the compound affects amino acid biosynthetic process] which results in decreased abundance of Phenylalanine, in Liver (PMID 31778932)
- the compound affects amino acid metabolic process, in Plasma (PMID 36432690)
- [the compound affects amino acid metabolic process] which results in decreased abundance of Asparagine, in Plasma (PMID 36432690)
- [the compound affects amino acid metabolic process] which results in decreased abundance of Glutamic Acid, in Plasma (PMID 36432690)
- [the compound affects amino acid metabolic process] which results in decreased abundance of Leucine, in Plasma (PMID 36432690)
- [the compound affects amino acid metabolic process] which results in decreased abundance of Norleucine, in Plasma (PMID 36432690)
- [the compound affects amino acid metabolic process] which results in decreased abundance of Taurine, in Plasma (PMID 36432690)
- [the compound affects amino acid metabolic process] which results in decreased abundance of Threonine, in Plasma (PMID 36432690)
- [the compound co-treated with Resveratrol co-treated with Corn Oil] affects amino acid metabolic process, in Plasma (PMID 36432690)
- [[the compound co-treated with Resveratrol co-treated with Corn Oil] affects amino acid metabolic process] which results in decreased abundance of Asparagine, in Plasma (PMID 36432690)
- [[the compound co-treated with Resveratrol co-treated with Corn Oil] affects amino acid metabolic process] which results in decreased abundance of Glutamic Acid, in Plasma (PMID 36432690)
- [[the compound co-treated with Resveratrol co-treated with Corn Oil] affects amino acid metabolic process] which results in decreased abundance of Leucine, in Plasma (PMID 36432690)
- [[the compound co-treated with Resveratrol co-treated with Corn Oil] affects amino acid metabolic process] which results in decreased abundance of Norleucine, in Plasma (PMID 36432690)
- [[the compound co-treated with Resveratrol co-treated with Corn Oil] affects amino acid metabolic process] which results in decreased abundance of Taurine, in Plasma (PMID 36432690)
- [[the compound co-treated with Resveratrol co-treated with Corn Oil] affects amino acid metabolic process] which results in decreased abundance of Threonine, in Plasma (PMID 36432690)
- the compound results in increased androgen biosynthetic process, in Leydig Cells (PMID 23967237)
- 4-(2-phenyl-5,7-bis(trifluoromethyl)pyrazolo(1,5-a)pyrimidin-3-yl)phenol inhibits the reaction [the compound results in increased angiogenesis], in Dermis (PMID 35051763)
- the compound inhibits the reaction [Streptozocin results in decreased angiogenesis], in Dermis (PMID 35051763)
- [the compound results in increased expression of PECAM1 protein] which results in increased angiogenesis, in Dermis (PMID 35051763)
- the compound results in decreased antioxidant activity, in Pancreas (PMID 26376105)
- the compound results in decreased antral ovarian follicle growth, in Ovarian Follicle (PMID 24025742)
- 1,2-bis(2-aminophenoxy)ethane N,N,N',N'-tetraacetic acid acetoxymethyl ester inhibits the reaction [the compound results in increased apoptotic process], in Hippocampus, Cell Line (PMID 18521933)
- 2-(2-amino-3-methoxyphenyl)-4H-1-benzopyran-4-one inhibits the reaction [the compound results in increased apoptotic process], in Hippocampus, Cell Line (PMID 18521933)
- 4(2'-aminoethyl)amino-1,8-dimethylimidazo(1,2-a)quinoxaline inhibits the reaction [the compound results in increased apoptotic process], in Islets of Langerhans, Cells, Cultured (PMID 26512966)
- Acetylcysteine inhibits the reaction [the compound results in increased apoptotic process], in Liver, Epithelial Cells, Cell Line (PMID 20807545)
- Acetylcysteine inhibits the reaction [the compound results in increased apoptotic process], in Hippocampus, Cell Line (PMID 18521933)
- Acetylcysteine inhibits the reaction [the compound results in increased apoptotic process], in Islets of Langerhans, Cells, Cultured (PMID 26512966)
- the compound affects apoptotic process, in Ovarian Follicle, Cells, Cultured (PMID 33509759)
- the compound results in decreased apoptotic process, in Embryonic Stem Cells (PMID 34585602)
- [the compound results in decreased expression of BCL2 protein] which results in increased apoptotic process, in Granulosa Cells (PMID 11906184)
- [the compound results in increased abundance of Reactive Oxygen Species] which results in increased apoptotic process, in Liver, Epithelial Cells, Cell Line (PMID 20807545)
- the compound results in increased apoptotic process, in Granulosa Cells, Cells, Cultured (PMID 11906184)
- the compound results in increased apoptotic process, in Leydig Cells (PMID 19193734)
- the compound results in increased apoptotic process, in Testis, Germ Cells (PMID 19193734, 26863571)
- the compound results in increased apoptotic process, in Liver, Epithelial Cells, Cell Line (PMID 20807545)
- the compound results in increased apoptotic process, in Podocytes (PMID 24809654)
- the compound results in increased apoptotic process, in Cells, Cultured (PMID 23900028)
- the compound results in increased apoptotic process, in Testis (PMID 31201698)
- the compound results in increased apoptotic process, in Bone Marrow, Macrophages (PMID 23900028)
- the compound results in increased apoptotic process, in Osteoblasts (PMID 23900028)
- the compound results in increased apoptotic process, in Spermatozoa (PMID 36966614)
- the compound results in increased apoptotic process, in Sertoli Cells, Cell Line (PMID 22269103, 24905940)
- the compound results in increased apoptotic process, in Hippocampus, Cell Line (PMID 18521933)
- the compound results in increased apoptotic process, in Islets of Langerhans, Cells, Cultured (PMID 26512966, 35563431)
- the compound results in increased apoptotic process, in Spermatogonia, Stem Cells, Cells, Cultured (PMID 28910977)
- the compound results in increased apoptotic process, in Testis, Spermatocytes (PMID 28446726, 31489793, 36451259)
- the compound results in increased apoptotic process, in Macrophages, Cell Line (PMID 31453682)
- the compound results in increased apoptotic process, in Testis, Seminiferous Tubules (PMID 31263496)
- the compound results in increased apoptotic process, in Ovary (PMID 32407858)
- the compound results in increased apoptotic process, in Testis, Leydig Cells (PMID 36451259)
- the compound results in increased apoptotic process, in Testis, Spermatids (PMID 31489793, 36451259)
- the compound results in increased apoptotic process, in Neurons, Cell Line, Tumor (PMID 33771661)
- the compound results in increased apoptotic process, in Myoblasts, Cell Line (PMID 34186417)
- the compound results in increased apoptotic process, in Testis, Spermatogonia (PMID 31489793, 36451259)
- the compound results in increased apoptotic process, in Embryo, Mammalian, Cell Line, Tumor (PMID 35219798)
- the compound results in increased apoptotic process, in Pancreas, Cell Line, Tumor (PMID 36613676)
- the compound results in increased apoptotic process, in Insulin-Secreting Cells, Cells, Cultured (PMID 35461094)
- the compound results in increased apoptotic process, in Colon (PMID 36549428)
- the compound results in increased apoptotic process, in Microglia, Cell Line (PMID 37394128)
- [the compound results in increased apoptotic process] which results in increased chromatin remodeling, in Colon (PMID 36549428)
- [the compound results in increased expression of BAX protein] which results in increased apoptotic process, in Granulosa Cells (PMID 11906184)
- [Caffeine co-treated with the compound] results in decreased apoptotic process, in Embryo, Mammalian, Placenta (PMID 31756439)
- coenzyme Q10 inhibits the reaction [the compound results in increased apoptotic process], in Myoblasts, Cell Line (PMID 34186417)
- Flavonoids inhibits the reaction [the compound results in increased apoptotic process], in Spermatozoa (PMID 36966614)
- Fulvestrant inhibits the reaction [the compound results in increased apoptotic process], in Pancreas, Cell Line, Tumor (PMID 36613676)
- Ginsenosides inhibits the reaction [the compound results in increased apoptotic process], in Sertoli Cells, Cell Line (PMID 22269103)
- Melatonin inhibits the reaction [[the compound results in increased apoptotic process] which results in increased chromatin remodeling], in Colon (PMID 36549428)
- prolinedithiocarbamate promotes the reaction [the compound results in increased apoptotic process], in Hippocampus, Cell Line (PMID 18521933)
- pyrazolanthrone inhibits the reaction [the compound results in increased apoptotic process], in Hippocampus, Cell Line (PMID 18521933)
- the compound affects arachidonic acid metabolic process, in Testis (PMID 38882385)
- [the compound affects arachidonic acid metabolic process] which results in increased abundance of Arachidonic Acid, in Testis (PMID 38882385)
- the compound promotes the reaction [Dietary Fats results in increased astrocyte activation], in Hypothalamus (PMID 33254826)
- the compound promotes the reaction [[Dietary Fats results in increased astrocyte activation] which results in increased expression of GFAP protein], in Hypothalamus (PMID 33254826)
- the compound results in increased astrocyte activation, in Hypothalamus (PMID 33254826)
- [the compound results in increased astrocyte activation] which results in increased expression of GFAP protein, in Hypothalamus (PMID 33254826)
- the compound results in increased astrocyte activation involved in immune response, in Prefrontal Cortex (PMID 24824810)
- the compound promotes the reaction [Glucose results in increased ATP biosynthetic process], in Pancreas, Insulin-Secreting Cells (PMID 28774890)
- the compound results in decreased ATP biosynthetic process, in Spermatozoa (PMID 25772901)
- the compound results in decreased ATP biosynthetic process, in Colon, Intracellular Space (PMID 31387175)
- the compound results in decreased ATP biosynthetic process, in Liver, Intracellular Space (PMID 31387175)
- the compound results in increased ATP biosynthetic process, in Sertoli Cells, Cell Line (PMID 24909818)
- [Glucose co-treated with the compound] results in decreased ATP biosynthetic process, in Islets of Langerhans, Cells, Cultured (PMID 26512966)
- PDX1 protein affects the reaction [the compound promotes the reaction [Glucose results in increased ATP biosynthetic process]], in Pancreas, Insulin-Secreting Cells (PMID 28774890)
- the compound results in decreased ATP generation from ADP, in Hippocampus (PMID 35598803)
- the compound results in decreased ATP hydrolysis activity, in Liver, Mitochondria (PMID 31387175)
- the compound results in decreased ATP hydrolysis activity, in Colon, Mitochondria (PMID 31387175)
- the compound affects ATP metabolic process, in Embryo, Mammalian, Fibroblasts (PMID 34474090)
- [the compound affects ATP metabolic process] which results in increased abundance of Adenosine Triphosphate, in Embryo, Mammalian, Fibroblasts (PMID 34474090)
- the compound affects attachment of spindle microtubules to kinetochore, in Oocytes (PMID 28178360)
- Melatonin inhibits the reaction [the compound affects attachment of spindle microtubules to kinetochore], in Oocytes (PMID 28178360)
- the compound affects baculum development, in Penis (PMID 37164221)
- the compound affects behavioral fear response (PMID 22760093)
- the compound results in increased bile acid biosynthetic process, in Embryo, Mammalian, Liver (PMID 28549143)
- [Dietary Fats co-treated with the compound] affects bile acid metabolic process, in Liver (PMID 36632902)
- [[Dietary Fats co-treated with the compound] affects bile acid metabolic process] which results in increased abundance of Bile Acids and Salts, in Liver (PMID 36632902)
- the compound results in decreased binding of sperm to zona pellucida, in Oocytes (PMID 28178360)
- Melatonin inhibits the reaction [the compound results in decreased binding of sperm to zona pellucida], in Oocytes (PMID 28178360)
- the compound affects blastocyst development, in Embryo, Mammalian (PMID 33246333)
- the compound results in decreased blastocyst formation, in Oocytes (PMID 25772901)
- the compound results in decreased bone growth, in Femur (PMID 29732168)
- the compound affects brain-derived neurotrophic factor receptor signaling pathway, in Cells, Cultured (PMID 23185968)
- the compound affects brain-derived neurotrophic factor receptor signaling pathway, in Hypothalamus (PMID 23185968)
- [Caffeine co-treated with the compound] results in decreased brain development, in Embryo, Mammalian, Rhombencephalon (PMID 31756439)
- [Caffeine co-treated with the compound] results in decreased brain development, in Embryo, Mammalian, Mesencephalon (PMID 31756439)
- [Caffeine co-treated with the compound] results in decreased brain development, in Embryo, Mammalian, Prosencephalon (PMID 31756439)
- the compound affects C-5 methylation of cytosine, in Blood (PMID 30044229)
- [the compound affects C-5 methylation of cytosine] which affects the abundance of 5-hydroxymethylcytosine, in Blood (PMID 30044229)
- the compound results in decreased C-5 methylation of cytosine, in Cerebral Cortex (PMID 28496034)
- the compound results in decreased C-5 methylation of cytosine, in Hippocampus (PMID 28496034)
- the compound results in decreased C-5 methylation of cytosine, in Spermatogonia, Cell Line, Transformed (PMID 30015891)
- the compound affects calcium ion homeostasis, in Hippocampus, Cell Line (PMID 18521933)
- the compound affects calcium ion homeostasis, in Muscle, Skeletal, Myoblasts, Cells, Cultured (PMID 28143888)
- the compound affects calcium ion homeostasis, in Spermatocytes, Cell Line (PMID 26096086)
- [the compound co-treated with Streptozocin] affects calcium ion homeostasis, in Pancreas (PMID 29935216)
- the compound results in decreased calcium ion homeostasis, in Fetal Blood, Serum (PMID 27690074)
- [the compound results in decreased calcium ion homeostasis] which results in decreased abundance of Calcium, in Fetal Blood, Serum (PMID 27690074)
- Egtazic Acid inhibits the reaction [the compound affects calcium ion homeostasis], in Hippocampus, Cell Line (PMID 18521933)
- the compound inhibits the reaction [Glucose results in increased calcium ion import], in Pancreas, Insulin-Secreting Cells, Cells, Cultured (PMID 28924161)
- the compound inhibits the reaction [[Potassium Chloride co-treated with Diazoxide] results in increased calcium ion import], in Pancreas, Insulin-Secreting Cells, Cells, Cultured (PMID 28924161)
- [4-(6-bromo-1,3-benzodioxol-5-yl)-3a,4,5,9b-3H-cyclopenta(c)quinoline co-treated with the compound] results in decreased cAMP biosynthetic process, in Leydig Cells, Cell Line (PMID 31126612)
- [Fulvestrant co-treated with the compound] results in increased cAMP biosynthetic process, in Leydig Cells, Cell Line (PMID 31126612)
- the compound inhibits the reaction [TGFB1 protein results in increased cardiac fibroblast cell differentiation], in Heart (PMID 25862758)
- the compound results in decreased cardiac muscle contraction, in Heart (PMID 32144343)
- necrostatin-1 inhibits the reaction [the compound results in decreased cardiac muscle contraction], in Heart (PMID 32144343)
- [the compound co-treated with Dietary Fats] results in decreased carnitine O-octanoyltransferase activity, in Liver, Mitochondria (PMID 33265944)
- the compound results in decreased CatSper complex, in Spermatozoa (PMID 27125968)
- [FN1 protein co-treated with the compound] results in increased cell adhesion, in Breast, Cell Line, Tumor (PMID 25096985)
- the compound results in decreased cell cycle, in Granulosa Cells, Cells, Cultured (PMID 11906184)
- the compound results in decreased cell cycle, in Oocytes (PMID 15879462)
- the compound inhibits the reaction [[XRCC6 gene mutant form results in increased susceptibility to potassium bromate] which results in increased cell death], in Embryo, Mammalian, Fibroblasts (PMID 25693136)
- the compound results in increased cell death, in RAW 264.7 Cells (PMID 30609183)
- the compound results in increased cell death, in Brain, Neurons, Cell Line, Tumor (PMID 32512148)
- the compound results in increased cell death, in Coronary Vessels (PMID 32144343)
- the compound results in increased cell death, in Heart (PMID 32144343)
- the compound results in increased cell death, in Testis, Adult Germline Stem Cells (PMID 35479511)
- the compound affects cell differentiation, in Cervix Uteri, Stromal Cells (PMID 27022677)
- the compound results in increased cell division, in Macrophages, Cell Line (PMID 31011801)
- the compound results in increased cell division, in Adipose Tissue, Macrophages (PMID 31011801)
- 1,2-bis(2-aminophenoxy)ethane N,N,N',N'-tetraacetic acid acetoxymethyl ester inhibits the reaction [the compound results in decreased cell growth], in Spermatocytes, Cell Line (PMID 26096086)
- the compound results in decreased cell growth, in Spermatocytes, Cell Line (PMID 26096086, 28446726)
- KN 93 inhibits the reaction [the compound results in decreased cell growth], in Spermatocytes, Cell Line (PMID 26096086)
- W 7 inhibits the reaction [the compound results in decreased cell growth], in Spermatocytes, Cell Line (PMID 26096086)
- the compound results in decreased cell migration, in Cerebral Cortex, Neurons (PMID 26869994)
- 2-(2-amino-3-methoxyphenyl)-4H-1-benzopyran-4-one inhibits the reaction [[the compound co-treated with Fulvestrant] results in decreased cell population proliferation], in Spermatocytes, Cell Line (PMID 28446726)
- Acetylcysteine inhibits the reaction [the compound results in decreased cell population proliferation], in Sertoli Cells, Cell Line (PMID 24909818)
- the compound affects cell population proliferation, in Embryonic Stem Cells, Cell Line (PMID 24090592)
- the compound affects cell population proliferation, in 3T3 Cells (PMID 25111128)
- the compound affects cell population proliferation, in Mammary Glands, Animal, Breast, Cell Line, Tumor (PMID 37414130)
- [the compound co-treated with Fulvestrant] results in decreased cell population proliferation, in Spermatocytes, Cell Line (PMID 28446726)
- the compound results in decreased cell population proliferation, in Cells, Cultured (PMID 23719110)
- the compound results in decreased cell population proliferation, in Stem Cells (PMID 23719110)
- the compound results in decreased cell population proliferation, in Sertoli Cells, Cell Line (PMID 22269103, 24905940, 24909818)
- the compound results in decreased cell population proliferation, in Hippocampus, Cell Line (PMID 18521933)
- the compound results in decreased cell population proliferation, in Myoblasts, Cell Line (PMID 38701888)
- the compound results in decreased cell population proliferation, in Muscle Cells, Cell Line (PMID 38701888)
- the compound results in decreased cell population proliferation, in Colon, Myenteric Plexus, Neurons (PMID 37675141)
- the compound results in decreased cell population proliferation, in Stomach, Myenteric Plexus, Neurons (PMID 37675141)
- the compound results in decreased cell population proliferation, in Jejunum, Myenteric Plexus, Neurons (PMID 37675141)
- the compound results in decreased cell population proliferation, in Colon, Submucous Plexus, Neurons (PMID 37675141)
- the compound results in decreased cell population proliferation, in Jejunum, Submucous Plexus, Neurons (PMID 37675141)
- the compound results in decreased cell population proliferation, in Stomach, Submucous Plexus, Neurons (PMID 37675141)
- the compound results in increased cell population proliferation, in Sertoli Cells, Cell Line (PMID 24495410, 24909818)
- the compound results in increased cell population proliferation, in Lymphocytes, Cells, Cultured (PMID 20553123)
- the compound results in increased cell population proliferation, in Cervix Uteri, Epithelial Cells (PMID 27022677)
- the compound results in increased cell population proliferation, in 3T3-L1 Cells (PMID 26942597)
- the compound results in increased cell population proliferation, in Testis, Germ Cells (PMID 26863571)
- the compound results in increased cell population proliferation, in Liver, Kupffer Cells (PMID 28500084)
- the compound results in increased cell population proliferation, in Uterus (PMID 30892605)
- the compound results in increased cell population proliferation, in Insulin-Secreting Cells (PMID 32805339)
- the compound results in increased cell population proliferation, in Insulin-Secreting Cells, Cells, Cultured (PMID 32805339)
- the compound results in increased cell population proliferation, in Intestines, Adult Stem Cells, Organoids (PMID 38563870)
- ESR1 protein affects the reaction [the compound results in increased cell population proliferation], in Insulin-Secreting Cells, Cells, Cultured (PMID 32805339)
- Fulvestrant inhibits the reaction [the compound results in increased cell population proliferation], in Sertoli Cells, Cell Line (PMID 24495410)
- Fulvestrant inhibits the reaction [the compound results in increased cell population proliferation], in Liver, Kupffer Cells (PMID 28500084)
- Ginsenosides inhibits the reaction [the compound results in decreased cell population proliferation], in Sertoli Cells, Cell Line (PMID 22269103)
- GPER1 protein affects the reaction [[the compound co-treated with Fulvestrant] results in decreased cell population proliferation], in Spermatocytes, Cell Line (PMID 28446726)
- oligomycin A inhibits the reaction [the compound results in increased cell population proliferation], in Sertoli Cells, Cell Line (PMID 24909818)
- [Ovalbumin co-treated with the compound] results in increased cell population proliferation, in Lymph Nodes, Mediastinum, Cells, Cultured (PMID 31788436)
- Phytochemicals inhibits the reaction [the compound results in increased cell population proliferation], in Lymphocytes, Cells, Cultured (PMID 20553123)
- RTKI cpd inhibits the reaction [[the compound co-treated with Fulvestrant] results in decreased cell population proliferation], in Spermatocytes, Cell Line (PMID 28446726)
- U 0126 inhibits the reaction [the compound results in decreased cell population proliferation], in Sertoli Cells, Cell Line (PMID 22269103)
- the compound results in increased cell projection morphogenesis, in Embryo, Mammalian, Hypothalamus, Microglia (PMID 35250464)
- [FN1 protein co-treated with the compound] results in increased cell projection organization, in Breast, Cell Line, Tumor (PMID 25096985)
- [the compound co-treated with Ovalbumin] results in decreased cell proliferation in bone marrow, in Bone Marrow Cells (PMID 31788436)
- Acetylcysteine inhibits the reaction [the compound results in decreased cell redox homeostasis], in Liver, Hepatocytes (PMID 39260547)
- the compound results in decreased cell redox homeostasis, in Liver (PMID 39260547)
- the compound results in decreased cell redox homeostasis, in Liver, Hepatocytes (PMID 39260547)
- the compound results in decreased cell redox homeostasis, in Placenta (PMID 38103660)
- the compound affects cellular calcium ion homeostasis, in Myocytes, Cardiac, Cells, Cultured (PMID 31566189)
- [the compound affects cellular calcium ion homeostasis] which results in decreased abundance of Calcium, in Myocytes, Cardiac, Cells, Cultured (PMID 31566189)
- Mifepristone inhibits the reaction [[the compound affects cellular calcium ion homeostasis] which results in decreased abundance of Calcium], in Myocytes, Cardiac, Cells, Cultured (PMID 31566189)
- the compound results in increased cellular detoxification, in Liver (PMID 28123100)
- LRAT gene mutant form inhibits the reaction [the compound results in increased cellular detoxification], in Liver (PMID 28123100)
- the compound promotes the reaction [[[1-Methyl-3-isobutylxanthine co-treated with INS1 protein] affects cellular lipid metabolic process] which results in increased abundance of Lipids], in 3T3-L1 Cells (PMID 34323617)
- alpha-Linolenic Acid inhibits the reaction [Palmitates promotes the reaction [the compound results in decreased cellular metabolic process]], in Embryo, Mammalian, Fibroblasts, Cells, Cultured (PMID 32976987)
- the compound affects cellular metabolic process, in Brain, Neurons, Cell Line, Tumor (PMID 32512148)
- the compound affects cellular metabolic process, in Ovarian Follicle, Cells, Cultured (PMID 33509759)
- the compound results in decreased cellular metabolic process, in Neurons, Cell Line, Tumor (PMID 33771661)
- the compound results in decreased cellular metabolic process, in Embryo, Mammalian, Fibroblasts (PMID 34474090)
- the compound results in decreased cellular metabolic process, in Myoblasts, Cell Line (PMID 34186417)
- the compound results in decreased cellular metabolic process, in Embryo, Mammalian, Fibroblasts, Cells, Cultured (PMID 32976987)
- the compound results in decreased cellular metabolic process, in Aorta, Endothelial Cells, Cells, Cultured (PMID 32144343)
- the compound results in decreased cellular metabolic process, in Embryo, Mammalian, Cell Line, Tumor (PMID 35219798)
- the compound results in decreased cellular metabolic process, in Cholinergic Neurons, Cell Line, Tumor (PMID 34655688)
- the compound results in decreased cellular metabolic process, in Pancreas, Glucagon-Secreting Cells, Cell Line, Tumor (PMID 36674557)
- the compound results in decreased cellular metabolic process, in Insulin-Secreting Cells, Cell Line, Tumor (PMID 35457000)
- the compound results in decreased cellular metabolic process, in Cholinergic Neurons, Cell Line (PMID 37372067)
- the compound results in decreased cellular metabolic process, in Pancreas, Cell Line, Tumor (PMID 36613676)
- the compound results in decreased cellular metabolic process, in Embryonic Stem Cells, Cell Line (PMID 36277366)
- the compound results in decreased cellular metabolic process, in 3T3 Cells (PMID 36277366)
- the compound results in decreased cellular metabolic process, in Embryoid Bodies (PMID 36277366)
- the compound results in decreased cellular metabolic process, in Colon, Cell Line, Transformed (PMID 36549428)
- the compound results in decreased cellular metabolic process, in Muscle, Skeletal, Cells, Cultured (PMID 38701888)
- the compound results in decreased cellular metabolic process, in Microglia, Cell Line (PMID 37394128)
- [CTNNB1 protein co-treated with HDAC2 protein co-treated with PTPN1 protein] affects the reaction [Dizocilpine Maleate inhibits the reaction [the compound results in decreased cellular metabolic process]], in Cholinergic Neurons, Cell Line (PMID 37372067)
- CTNNB1 protein inhibits the reaction [the compound results in decreased cellular metabolic process], in Cholinergic Neurons, Cell Line (PMID 37372067)
- Dizocilpine Maleate inhibits the reaction [the compound results in decreased cellular metabolic process], in Cholinergic Neurons, Cell Line (PMID 37372067)
- HDAC2 protein affects the reaction [the compound results in decreased cellular metabolic process], in Cholinergic Neurons, Cell Line (PMID 37372067)
- Imatinib Mesylate inhibits the reaction [the compound results in decreased cellular metabolic process], in Embryo, Mammalian, Cell Line, Tumor (PMID 35219798)
- Linoleic Acid inhibits the reaction [Palmitates promotes the reaction [the compound results in decreased cellular metabolic process]], in Embryo, Mammalian, Fibroblasts, Cells, Cultured (PMID 32976987)
- Melatonin inhibits the reaction [the compound results in decreased cellular metabolic process], in Colon, Cell Line, Transformed (PMID 36549428)
- Oleic Acid inhibits the reaction [Palmitates promotes the reaction [the compound results in decreased cellular metabolic process]], in Embryo, Mammalian, Fibroblasts, Cells, Cultured (PMID 32976987)
- Palmitates promotes the reaction [the compound results in decreased cellular metabolic process], in Embryo, Mammalian, Fibroblasts, Cells, Cultured (PMID 32976987)
- PTPN1 protein affects the reaction [the compound results in decreased cellular metabolic process], in Cholinergic Neurons, Cell Line (PMID 37372067)
- the compound promotes the reaction [Dietary Fats results in decreased cellular respiration], in Liver, Mitochondria (PMID 33265944)
- the compound results in decreased cellular respiration, in Mammary Glands, Animal, Epithelial Cells, Organoids (PMID 37657410)
- Fulvestrant inhibits the reaction [the compound results in decreased cellular respiration], in Mammary Glands, Animal, Epithelial Cells, Organoids (PMID 37657410)
- 2-(2-amino-3-methoxyphenyl)-4H-1-benzopyran-4-one inhibits the reaction [[the compound co-treated with Fulvestrant] results in increased cellular response to DNA damage stimulus], in Spermatocytes, Cell Line (PMID 28446726)
- [the compound co-treated with Fulvestrant] results in increased cellular response to DNA damage stimulus, in Spermatocytes, Cell Line (PMID 28446726)

Compound: bisphenol A (MeSH C006780)
